EC 2.7.1.24: dephospho-CoA kinase

Reaction catalysed:
- 3'-dephospho-CoA + ATP = ADP + CoA + H(+)
Other names: dephosphocoenzyme A kinase
Class: Transferases (EC 2.-.-.-) > Transferring phosphorus-containing groups (EC 2.7.-.-) > Phosphotransferases with an alcohol group as acceptor (EC 2.7.1.-)
Rhea reactions: 3'-dephospho-CoA + ATP = ADP + CoA + H(+) (RHEA:18245)
Pathways recorded on its proteins:
- Cofactor biosynthesis; coenzyme A biosynthesis; CoA from (R)-pantothenate (274)

Swiss-Prot proteins (271 in 271 organisms):
- Acinetobacter baylyi (strain ATCC 33305 / BD413 / ADP1): coaE (Q6FF48)
- Aeromonas hydrophila: coaE (P56186)
- Aggregatibacter actinomycetemcomitans (Actinobacillus actinomycetemcomitans) (Haemophilus actinomycetemcomitans): coaE (Q9JRM6)
- Agrobacterium fabrum (strain C58 / ATCC 33970) (Agrobacterium tumefaciens (strain C58)): coaE (Q8UJC4)
- Albidiferax ferrireducens (strain ATCC BAA-621 / DSM 15236 / T118) (Rhodoferax ferrireducens): coaE (Q21UD7)
- Aliivibrio fischeri (strain ATCC 700601 / ES114) (Vibrio fischeri): coaE (Q5E2R2)
- Anaeromyxobacter dehalogenans (strain 2CP-C): coaE (Q2ILC5)
- Anaplasma marginale (strain St. Maries): coaE (Q5PB43)
- Aquifex aeolicus (strain VF5): coaE (O67792)
- Arabidopsis thaliana (Mouse-ear cress): COAE (Q9ZQH0)
- Aromatoleum aromaticum (strain DSM 19018 / LMG 30748 / EbN1) (Azoarcus sp. (strain EbN1)): coaE (Q5P2L4)
- Bacillus anthracis: coaE (Q6HSG2)
- Bacillus cereus (strain ATCC 10987 / NRS 248): coaE (Q72ZF3)
- Bacillus cereus (strain ATCC 14579 / DSM 31 / CCUG 7414 / JCM 2152 / NBRC 15305 / NCIMB 9373 / NCTC 2599 / NRRL B-3711): coaE (Q817G7)
- Bacillus cereus (strain ZK / E33L): coaE (Q633L3)
- Bacillus licheniformis (strain ATCC 14580 / DSM 13 / JCM 2505 / CCUG 7422 / NBRC 12200 / NCIMB 9375 / NCTC 10341 / NRRL NRS-1264 / Gibson 46): coaE (Q65G95)
- Bacillus subtilis (strain 168): coaE (O34932)
- Bacillus thuringiensis subsp. konkukian (strain 97-27): coaE (Q6HCU7)
- Bacteroides fragilis (strain ATCC 25285 / DSM 2151 / CCUG 4856 / JCM 11019 / LMG 10263 / NCTC 9343 / Onslow / VPI 2553 / EN-2): coaE (Q5LG50)
- Bacteroides fragilis (strain YCH46): coaE (Q64X24)
- Bacteroides thetaiotaomicron (strain ATCC 29148 / DSM 2079 / JCM 5827 / CCUG 10774 / NCTC 10582 / VPI-5482 / E50): coaE (Q89YY6)
- Bartonella henselae (strain ATCC 49882 / DSM 28221 / CCUG 30454 / Houston 1) (Rochalimaea henselae): coaE (Q6G5A8)
- Bartonella quintana (strain Toulouse) (Rochalimaea quintana): coaE (Q6G1B3)
- Bdellovibrio bacteriovorus (strain ATCC 15356 / DSM 50701 / NCIMB 9529 / HD100): coaE (Q6MIK8)
- Bifidobacterium longum (strain NCC 2705): coaE (Q8G5L8)
- Blochmanniella pennsylvanica (strain BPEN): coaE (Q493P4)
- Bordetella avium (strain 197N): coaE (Q2KUM5)
- Bordetella bronchiseptica (strain ATCC BAA-588 / NCTC 13252 / RB50) (Alcaligenes bronchisepticus): coaE (Q7WF46)
- Bordetella parapertussis (strain 12822 / ATCC BAA-587 / NCTC 13253): coaE (Q7W3R8)
- Bordetella pertussis (strain Tohama I / ATCC BAA-589 / NCTC 13251): coaE (Q7VSV5)
- Borrelia garinii subsp. bavariensis (strain ATCC BAA-2496 / DSM 23469 / PBi) (Borreliella bavariensis): coaE (Q660X7)
- Borreliella burgdorferi (strain ATCC 35210 / DSM 4680 / CIP 102532 / B31) (Borrelia burgdorferi): coaE (O51497)
- Bradyrhizobium diazoefficiens (strain JCM 10833 / BCRC 13528 / IAM 13628 / NBRC 14792 / USDA 110): coaE (Q89WN9)
- Brucella abortus (strain 2308): coaE (Q2YR03)
- Brucella abortus biovar 1 (strain 9-941): coaE (Q57AI8)
- Brucella melitensis biotype 1 (strain ATCC 23456 / CCUG 17765 / NCTC 10094 / 16M): coaE (P63824)
- Brucella suis biovar 1 (strain 1330): coaE (P63825)
- Buchnera aphidicola subsp. Acyrthosiphon pisum (strain APS) (Acyrthosiphon pisum symbiotic bacterium): coaE (P57299)
- Buchnera aphidicola subsp. Schizaphis graminum (strain Sg): coaE (Q8K9U1)
- Burkholderia lata (strain ATCC 17760 / DSM 23089 / LMG 22485 / NCIMB 9086 / R18194 / 383): coaE (Q39JV5)
- Burkholderia mallei (strain ATCC 23344): coaE (Q62GU3)
- Burkholderia pseudomallei (strain 1026b): coaE (I1WFB9)
- Burkholderia pseudomallei (strain 1710b): coaE (Q3JNF3)
- Burkholderia pseudomallei (strain K96243): coaE (P0DMK3)
- Burkholderia thailandensis (strain ATCC 700388 / DSM 13276 / CCUG 48851 / CIP 106301 / E264): coaE (Q2SZG8)
- Caldanaerobacter subterraneus subsp. tengcongensis (strain DSM 15242 / JCM 11007 / NBRC 100824 / MB4) (Thermoanaerobacter tengcongensis): coaE (Q8RBE5)
- Campylobacter jejuni (strain RM1221): coaE (Q5HSQ6)
- Campylobacter jejuni subsp. jejuni serotype O:2 (strain ATCC 700819 / NCTC 11168): coaE (Q9PMD9)
- Carboxydothermus hydrogenoformans (strain ATCC BAA-161 / DSM 6008 / Z-2901): coaE (Q3ABL6)
- Caulobacter vibrioides (strain ATCC 19089 / CIP 103742 / CB 15) (Caulobacter crescentus): coaE (P58100)
- Cereibacter sphaeroides (strain ATCC 17023 / DSM 158 / JCM 6121 / CCUG 31486 / LMG 2827 / NBRC 12203 / NCIMB 8253 / ATH 2.4.1.) (Rhodobacter sphaeroides): coaE (Q3IYG8)
- Chlamydia abortus (strain DSM 27085 / S26/3) (Chlamydophila abortus): coaE (Q5L6Y4)
- Chlamydia caviae (strain ATCC VR-813 / DSM 19441 / 03DC25 / GPIC) (Chlamydophila caviae): coaE (Q824L6)
- Chlamydia felis (strain Fe/C-56) (Chlamydophila felis): coaE (Q252Y9)
- Chlamydia muridarum (strain MoPn / Nigg): coaE (Q9PJP9)
- Chlamydia pneumoniae (Chlamydophila pneumoniae): coaE (Q9Z7U3)
- Chlamydia trachomatis serovar A (strain ATCC VR-571B / DSM 19440 / HAR-13): coaE (Q3KLK5)
- Chlamydia trachomatis serovar D (strain ATCC VR-885 / DSM 19411 / UW-3/Cx): coaE (O84499)
- Chlorobaculum tepidum (strain ATCC 49652 / DSM 12025 / NBRC 103806 / TLS) (Chlorobium tepidum): coaE (Q8KD46)
- Chlorobium chlorochromatii (strain CaD3): coaE (Q3ARZ7)
- Chlorobium luteolum (strain DSM 273 / BCRC 81028 / 2530) (Pelodictyon luteolum): coaE (Q3B3J7)
- Chromobacterium violaceum (strain ATCC 12472 / DSM 30191 / JCM 1249 / CCUG 213 / NBRC 12614 / NCIMB 9131 / NCTC 9757 / MK): coaE (Q7NRF7)
- Clostridium acetobutylicum (strain ATCC 824 / DSM 792 / JCM 1419 / IAM 19013 / LMG 5710 / NBRC 13948 / NRRL B-527 / VKM B-1787 / 2291 / W): coaE (Q97K22)
- Clostridium perfringens (strain 13 / Type A): coaE (Q8XIX0)
- Clostridium tetani (strain Massachusetts / E88): coaE (Q892J5)
- Colwellia psychrerythraea (strain 34H / ATCC BAA-681) (Vibrio psychroerythus): coaE (Q47VS4)
- Corynebacterium ammoniagenes (Brevibacterium ammoniagenes): coaE (P58101)
- Corynebacterium diphtheriae (strain ATCC 700971 / NCTC 13129 / Biotype gravis): coaE (Q6NHI5)
- Corynebacterium efficiens (strain DSM 44549 / YS-314 / AJ 12310 / JCM 11189 / NBRC 100395): coaE (Q8FPN2)
- Corynebacterium glutamicum (Brevibacterium saccharolyticum): coaE (P56187)
- Corynebacterium glutamicum (strain ATCC 13032 / DSM 20300 / JCM 1318 / BCRC 11384 / CCUG 27702 / LMG 3730 / NBRC 12168 / NCIMB 10025 / NRRL B-2784 / 534): coaE (P58897)
- Corynebacterium jeikeium (strain K411): coaE (Q4JW20)
- Coxiella burnetii (strain RSA 493 / Nine Mile phase I): coaE (Q83F01)
- Cupriavidus pinatubonensis (strain JMP 134 / LMG 1197) (Cupriavidus necator (strain JMP 134)): coaE (Q46X10)
- Cutibacterium acnes (strain DSM 16379 / KPA171202) (Propionibacterium acnes): coaE (Q6A9M5)
- Dechloromonas aromatica (strain RCB): coaE (Q479P3)
- Dehalococcoides mccartyi (strain ATCC BAA-2266 / KCTC 15142 / 195) (Dehalococcoides ethenogenes (strain 195)): coaE (Q3Z6W5)
- Dehalococcoides mccartyi (strain CBDB1): coaE (Q3ZYN7)
- Deinococcus radiodurans (strain ATCC 13939 / DSM 20539 / JCM 16871 / CCUG 27074 / LMG 4051 / NBRC 15346 / NCIMB 9279 / VKM B-1422 / R1): coaE (Q9RT73)
- Desulfotalea psychrophila (strain LSv54 / DSM 12343): coaE (Q6AJM2)
- Dichelobacter nodosus (Bacteroides nodosus): coaE (Q46526)
- Ehrlichia canis (strain Jake): coaE (Q3YSI1)
- Ehrlichia chaffeensis (strain ATCC CRL-10679 / Arkansas): coaE (Q2GG34)
- Ehrlichia ruminantium (strain Gardel): coaE (Q5FHH0)
- Ehrlichia ruminantium (strain Welgevonden): coaE (Q5HBN3)
- Enterococcus faecalis (strain ATCC 700802 / V583): coaE (Q837G2)
- Escherichia coli (strain K12): coaE (P0A6I9)
- Escherichia coli O157:H7: coaE (P0A6J0)
- Escherichia coli O6:H1 (strain CFT073 / ATCC 700928 / UPEC): coaE (Q8FL55)
- Francisella tularensis subsp. tularensis (strain SCHU S4 / Schu 4): coaE (Q5NEX0)
- Frankia casuarinae (strain DSM 45818 / CECT 9043 / HFP020203 / CcI3): coaE (Q2JCJ1)
- Fusobacterium nucleatum subsp. nucleatum (strain ATCC 25586 / DSM 15643 / BCRC 10681 / CIP 101130 / JCM 8532 / KCTC 2640 / LMG 13131 / VPI 4355): coaE (Q8RHR7)
- Gamma-proteobacterium EBAC31A08: coaE (Q9F7L5)
- Geobacillus kaustophilus (strain HTA426): coaE (Q5KWC4)
- Geobacter metallireducens (strain ATCC 53774 / DSM 7210 / GS-15): coaE (Q39R83)
- Geobacter sulfurreducens (strain ATCC 51573 / DSM 12127 / PCA): coaE (Q74FU2)
- Gloeobacter violaceus (strain ATCC 29082 / PCC 7421): coaE (Q7NIP9)
- Gluconobacter oxydans (strain 621H) (Gluconobacter suboxydans): coaE (Q5FPK0)
- Haemophilus ducreyi (strain 35000HP / ATCC 700724): coaE (Q7VM70)
- Haemophilus influenzae (strain 86-028NP): coaE (Q4QM18)
- Haemophilus influenzae (strain ATCC 51907 / DSM 11121 / KW20 / Rd): coaE (P44920)
- Hahella chejuensis (strain KCTC 2396): coaE (Q2SBL9)
- Halalkalibacterium halodurans (strain ATCC BAA-125 / DSM 18197 / FERM 7344 / JCM 9153 / C-125) (Bacillus halodurans): coaE (Q9K857)
- Helicobacter hepaticus (strain ATCC 51449 / 3B1): coaE (Q7VFH6)
- Helicobacter pylori (strain ATCC 700392 / 26695) (Campylobacter pylori): coaE (O25502)
- Helicobacter pylori (strain J99 / ATCC 700824) (Campylobacter pylori J99): coaE (Q9ZL12)
- Homo sapiens (Human): COASY (Q13057)
- Hydrogenovibrio crunogenus (strain DSM 25203 / XCL-2) (Thiomicrospira crunogena): coaE (Q31I33)
- Idiomarina loihiensis (strain ATCC BAA-735 / DSM 15497 / L2-TR): coaE (Q5R0N3)
- Jannaschia sp. (strain CCS1): coaE (Q28W00)
- Lactiplantibacillus plantarum (strain ATCC BAA-793 / NCIMB 8826 / WCFS1) (Lactobacillus plantarum): coaE (Q88WV3)
- Lactobacillus acidophilus (strain ATCC 700396 / NCK56 / N2 / NCFM): coaE (Q5FIV9)
- Lactobacillus johnsonii (strain CNCM I-12250 / La1 / NCC 533): coaE (Q74IB6)
- Lactococcus lactis subsp. lactis (strain IL1403) (Streptococcus lactis): coaE (Q9CHQ8)
- Latilactobacillus sakei subsp. sakei (strain 23K) (Lactobacillus sakei subsp. sakei): coaE (Q38VS6)
- Legionella pneumophila (strain Lens): coaE (Q5WW92)
- Legionella pneumophila (strain Paris): coaE (Q5X597)
- Legionella pneumophila subsp. pneumophila (strain Philadelphia 1 / ATCC 33152 / DSM 7513): coaE (Q5ZVH3)
- Leifsonia xyli subsp. xyli (strain CTCB07): coaE (Q6AF53)
- Leptospira interrogans serogroup Icterohaemorrhagiae serovar Lai (strain 56601): coaE (Q8EZJ0)
- Leptospira interrogans serogroup Icterohaemorrhagiae serovar copenhageni (strain Fiocruz L1-130): coaE (Q72MV4)
- Listeria innocua serovar 6a (strain ATCC BAA-680 / CLIP 11262): coaE (Q92BF2)
- Listeria monocytogenes serotype 4b (strain F2365): coaE (Q71ZA4)
- Listeria monocytogenes serovar 1/2a (strain ATCC BAA-679 / EGD-e): coaE (Q8Y6W8)
- Mannheimia succiniciproducens (strain KCTC 0769BP / MBEL55E): coaE (Q65VP4)
- Mesorhizobium japonicum (strain LMG 29417 / CECT 9101 / MAFF 303099) (Mesorhizobium loti (strain MAFF 303099)): coaE (Q98DY2)
- Methylococcus capsulatus (strain ATCC 33009 / NCIMB 11132 / Bath): coaE (Q606C5)
- Moorella thermoacetica (strain ATCC 39073 / JCM 9320): coaE (Q2RHF1)
- Mus musculus (Mouse): Coasy (Q9DBL7)
- Mycobacterium bovis (strain ATCC BAA-935 / AF2122/97): coaE (P63827)
- Mycobacterium leprae (strain TN): coaE (Q50178)
- Mycobacterium tuberculosis (strain ATCC 25618 / H37Rv): coaE (P9WPA3)
- Mycobacterium tuberculosis (strain CDC 1551 / Oshkosh): coaE (P9WPA2)
- Mycolicibacterium paratuberculosis (strain ATCC BAA-968 / K-10) (Mycobacterium paratuberculosis): coaE (Q740M4)
- Mycoplasmoides genitalium (strain ATCC 33530 / DSM 19775 / NCTC 10195 / G37) (Mycoplasma genitalium): coaE (P47506)
- Mycoplasmoides pneumoniae (strain ATCC 29342 / M129 / Subtype 1) (Mycoplasma pneumoniae): coaE (P75400)
- Neisseria gonorrhoeae: coaE (Q50962)
- Neisseria gonorrhoeae (strain ATCC 700825 / FA 1090): coaE (Q5F691)
- Neisseria meningitidis serogroup A / serotype 4A (strain DSM 15465 / Z2491): coaE (Q9JSS4)
- Neisseria meningitidis serogroup B (strain ATCC BAA-335 / MC58): coaE (Q4W580)
- Nitrobacter winogradskyi (strain ATCC 25391 / DSM 10237 / CIP 104748 / NCIMB 11846 / Nb-255): coaE (Q3SWG9)
- Nitrosococcus oceani (strain ATCC 19707 / BCRC 17464 / JCM 30415 / NCIMB 11848 / C-107): coaE (Q3JEA9)
- Nitrosomonas europaea (strain ATCC 19718 / CIP 103999 / KCTC 2705 / NBRC 14298): coaE (Q82WR4)
- Nitrosospira multiformis (strain ATCC 25196 / NCIMB 11849 / C 71): coaE (Q2Y748)
- Nocardia farcinica (strain IFM 10152): coaE (Q5YYJ6)
- Nostoc sp. (strain PCC 7120 / SAG 25.82 / UTEX 2576): coaE (Q8YW62)
- Novosphingobium aromaticivorans (strain ATCC 700278 / DSM 12444 / CCUG 56034 / CIP 105152 / NBRC 16084 / F199): coaE (Q2GC60)
- Oceanobacillus iheyensis (strain DSM 14371 / CIP 107618 / JCM 11309 / KCTC 3954 / HTE831): coaE (Q8EPE7)
- Oryza sativa subsp. japonica (Rice): Os01g0360600 (Q94DR2)
- Paramagnetospirillum magneticum (strain ATCC 700264 / AMB-1) (Magnetospirillum magneticum): coaE (Q2VYH5)
- Parasynechococcus marenigrum (strain WH8102): coaE (Q7U3S5)
- Pasteurella multocida (strain Pm70): coaE (Q9CPF5)
- Pectobacterium atrosepticum (strain SCRI 1043 / ATCC BAA-672) (Erwinia carotovora subsp. atroseptica): coaE (Q6D0J6)
- Photobacterium profundum (strain SS9): coaE (Q6LMG7)
- Photorhabdus laumondii subsp. laumondii (strain DSM 15139 / CIP 105565 / TT01) (Photorhabdus luminescens subsp. laumondii): coaE (Q7N158)
- Porphyromonas gingivalis (strain ATCC BAA-308 / W83): coaE (Q7MWV3)
- Prochlorococcus marinus (strain MIT 9312): coaE (Q31DD4)
- Prochlorococcus marinus (strain MIT 9313): coaE (Q7V435)
- Prochlorococcus marinus (strain NATL2A): coaE (Q46I08)
- Prochlorococcus marinus (strain SARG / CCMP1375 / SS120): coaE (Q7VEG0)
- Prochlorococcus marinus subsp. pastoris (strain CCMP1986 / NIES-2087 / MED4): coaE (Q7V3M6)
- Protochlamydia amoebophila (strain UWE25): coaE (Q6MEQ3)
- Pseudoalteromonas translucida (strain TAC 125): coaE (Q3IID1)
- Pseudomonas aeruginosa (strain ATCC 15692 / DSM 22644 / CIP 104116 / JCM 14847 / LMG 12228 / 1C / PRS 101 / PAO1): coaE (Q9HVP8)
- Pseudomonas fluorescens (strain ATCC BAA-477 / NRRL B-23932 / Pf-5): coaE (Q4K5X1)
- Pseudomonas fluorescens (strain Pf0-1): coaE (Q3K6P4)
- Pseudomonas putida (Arthrobacter siderocapsulatus): coaE (P36644)
- Pseudomonas putida (strain ATCC 47054 / DSM 6125 / CFBP 8728 / NCIMB 11950 / KT2440): coaE (Q88Q65)
- Pseudomonas putida (strain GB-1): coaE (O69082)
- Pseudomonas savastanoi pv. phaseolicola (strain 1448A / Race 6) (Pseudomonas syringae pv. phaseolicola (strain 1448A / Race 6)): coaE (Q48NC2)
- Pseudomonas syringae pv. syringae (strain B728a): coaE (Q4ZYB9)
- Pseudomonas syringae pv. tomato (strain ATCC BAA-871 / DC3000): coaE (Q888U3)
- Psychrobacter arcticus (strain DSM 17307 / VKM B-2377 / 273-4): coaE (Q4FVM3)
- Psychrobacter cryohalolentis (strain ATCC BAA-1226 / DSM 17306 / VKM B-2378 / K5): coaE (Q1QEQ3)
- Ralstonia nicotianae (strain ATCC BAA-1114 / GMI1000) (Ralstonia solanacearum): coaE (Q8XVK2)
- Rhizobium etli (strain ATCC 51251 / DSM 11541 / JCM 21823 / NBRC 15573 / CFN 42): coaE (Q2KE98)
- Rhizobium meliloti (strain 1021) (Ensifer meliloti) (Sinorhizobium meliloti): coaE (Q92TE9)
- Rhodopirellula baltica (strain DSM 10527 / NCIMB 13988 / SH1): coaE (Q7UQ02)
- Rhodopseudomonas palustris (strain ATCC BAA-98 / CGA009): coaE (Q6ND09)
- Rhodopseudomonas palustris (strain BisB18): coaE (Q21CL5)
- Rhodopseudomonas palustris (strain HaA2): coaE (Q2J352)
- Rhodospirillum rubrum (strain ATCC 11170 / ATH 1.1.1 / DSM 467 / LMG 4362 / NCIMB 8255 / S1): coaE (Q2RN89)
- Rickettsia bellii (strain RML369-C): coaE (Q1RJM0)
- Rickettsia conorii (strain ATCC VR-613 / Malish 7): coaE (Q92GL2)
- Rickettsia felis (strain ATCC VR-1525 / URRWXCal2) (Rickettsia azadi): coaE (Q4UN30)
- Rickettsia prowazekii (strain Madrid E): coaE (Q9ZCK0)
- Rickettsia typhi (strain ATCC VR-144 / Wilmington): coaE (Q68W17)
- Ruegeria pomeroyi (strain ATCC 700808 / DSM 15171 / DSS-3) (Silicibacter pomeroyi): coaE (Q5LLN2)
- Saccharomyces cerevisiae (strain ATCC 204508 / S288c) (Baker's yeast): CAB5 (Q03941)
- Saccharophagus degradans (strain 2-40 / ATCC 43961 / DSM 17024): coaE (Q21MF7)
- Salinibacter ruber (strain DSM 13855 / M31): coaE (Q2RYU8)
- Salmonella choleraesuis (strain SC-B67): coaE (Q57TB6)
- Salmonella paratyphi A (strain ATCC 9150 / SARB42): coaE (Q5PDH9)
- Salmonella typhi: coaE (P63829)
- Salmonella typhimurium (strain LT2 / SGSC1412 / ATCC 700720): coaE (P63828)
- Shewanella oneidensis (strain ATCC 700550 / JCM 31522 / CIP 106686 / LMG 19005 / NCIMB 14063 / MR-1): coaE (Q8EJP9)
- Shigella boydii serotype 4 (strain Sb227): coaE (Q326D2)
- Shigella dysenteriae serotype 1 (strain Sd197): coaE (Q32JY9)
- Shigella flexneri: coaE (Q7C397)
- Shigella sonnei (strain Ss046): coaE (Q3Z5Q6)
- Shouchella clausii (strain KSM-K16) (Alkalihalobacillus clausii): coaE (Q5WEG9)
- Sodalis glossinidius (strain morsitans): coaE (Q2NVT9)
- Staphylococcus aureus (strain COL): coaE (Q5HF85)
- Staphylococcus aureus (strain MRSA252): coaE (Q6GG18)
- Staphylococcus aureus (strain MSSA476): coaE (Q6G8N8)
- Staphylococcus aureus (strain MW2): coaE (P63832)
- Staphylococcus aureus (strain Mu50 / ATCC 700699): coaE (P63830)
- Staphylococcus aureus (strain N315): coaE (P63831)
- Staphylococcus aureus (strain USA300): coaE (Q2FG49)
- Staphylococcus aureus (strain bovine RF122 / ET3-1): coaE (Q2YTA2)
- Staphylococcus epidermidis (strain ATCC 12228 / FDA PCI 1200): coaE (Q8CS70)
- Staphylococcus epidermidis (strain ATCC 35984 / DSM 28319 / BCRC 17069 / CCUG 31568 / BM 3577 / RP62A): coaE (Q5HNL6)
- Staphylococcus haemolyticus (strain JCSC1435): coaE (Q4L730)
- Staphylococcus saprophyticus subsp. saprophyticus (strain ATCC 15305 / DSM 20229 / NCIMB 8711 / NCTC 7292 / S-41): coaE (Q49YB9)
- Streptococcus agalactiae serotype III (strain NEM316): coaE (Q8E449)
- Streptococcus agalactiae serotype Ia (strain ATCC 27591 / A909 / CDC SS700): coaE (Q3K029)
- Streptococcus agalactiae serotype V (strain ATCC BAA-611 / 2603 V/R): coaE (Q8DYJ2)
- Streptococcus mutans serotype c (strain ATCC 700610 / UA159): coaE (Q8DSZ0)
- Streptococcus pneumoniae (strain ATCC BAA-255 / R6): coaE (Q8DQ32)
- Streptococcus pneumoniae serotype 4 (strain ATCC BAA-334 / TIGR4): coaE (Q97R60)
- Streptococcus pyogenes serotype M1: coaE (P58102)
- Streptococcus pyogenes serotype M18 (strain MGAS8232): coaE (P63834)
- Streptococcus pyogenes serotype M28 (strain MGAS6180): coaE (Q48UU5)
- Streptococcus pyogenes serotype M3 (strain ATCC BAA-595 / MGAS315): coaE (P0DA44)
- Streptococcus pyogenes serotype M3 (strain SSI-1): coaE (P0DA45)
- Streptococcus pyogenes serotype M6 (strain ATCC BAA-946 / MGAS10394): coaE (Q5XDE3)
- Streptococcus thermophilus (strain ATCC BAA-250 / LMG 18311): coaE (Q5M575)
- Streptococcus thermophilus (strain CNRZ 1066): coaE (Q5M0N9)
- Streptomyces avermitilis (strain ATCC 31267 / DSM 46492 / JCM 5070 / NBRC 14893 / NCIMB 12804 / NRRL 8165 / MA-4680): coaE (Q82A24)
- Streptomyces coelicolor (strain ATCC BAA-471 / A3(2) / M145): coaE (Q9S2K7)
- Stutzerimonas stutzeri (Pseudomonas stutzeri): coaE (Q9ZEL7)
- Sulfurimonas denitrificans (strain ATCC 33889 / DSM 1251) (Thiomicrospira denitrificans (strain ATCC 33889 / DSM 1251)): coaE (Q30NW0)
- Sus scrofa (Pig): COASY (Q8MIR4)
- Symbiobacterium thermophilum (strain DSM 24528 / JCM 14929 / IAM 14863 / T): coaE (Q67R57)
- Synechococcus elongatus (strain ATCC 33912 / PCC 7942 / FACHB-805) (Anacystis nidulans R2): coaE (Q31RL4)
- Synechococcus sp. (strain ATCC 27144 / PCC 6301 / SAUG 1402/1) (Anacystis nidulans): coaE (Q5N2P0)
- Synechococcus sp. (strain CC9605): coaE (Q3AGR0)
- Synechococcus sp. (strain CC9902): coaE (Q3AVV9)
- Synechococcus sp. (strain JA-2-3B'a(2-13)) (Cyanobacteria bacterium Yellowstone B-Prime): coaE (Q2JLX1)
- Synechococcus sp. (strain JA-3-3Ab) (Cyanobacteria bacterium Yellowstone A-Prime): coaE (Q2JWS5)
- Synechocystis sp. (strain ATCC 27184 / PCC 6803 / Kazusa): coaE (Q55515)
- Syntrophotalea carbinolica (strain DSM 2380 / NBRC 103641 / GraBd1) (Pelobacter carbinolicus): coaE (Q3A6J1)
- Syntrophus aciditrophicus (strain SB): coaE (Q2LUP6)
- Thermobifida fusca (strain YX): coaE (Q47QN9)
- Thermosynechococcus vestitus (strain NIES-2133 / IAM M-273 / BP-1): coaE (Q8DKG1)
- Thermotoga maritima (strain ATCC 43589 / DSM 3109 / JCM 10099 / NBRC 100826 / MSB8): coaE (Q9X1A7)
- Thermus thermophilus (strain ATCC 27634 / DSM 579 / HB8): coaE (Q56416)
- Thermus thermophilus (strain ATCC BAA-163 / DSM 7039 / HB27): coaE (Q72K90)
- Thiobacillus denitrificans (strain ATCC 25259 / T1): coaE (Q3SGD0)
- Treponema denticola (strain ATCC 35405 / DSM 14222 / CIP 103919 / JCM 8153 / KCTC 15104): coaE (Q73M71)
- Treponema pallidum (strain DSM 117211 / Nichols): coaE (O83319)
- Trichormus variabilis (strain ATCC 29413 / PCC 7937) (Anabaena variabilis): coaE (Q3MGH8)
- Vibrio cholerae serotype O1 (strain ATCC 39315 / El Tor Inaba N16961): coaE (Q9KPE3)
- Vibrio parahaemolyticus serotype O3:K6 (strain RIMD 2210633): coaE (Q87LT4)
- Vibrio vulnificus (strain CMCP6): coaE (Q56741)
- Vibrio vulnificus (strain YJ016): coaE (Q7MHT5)
- Wigglesworthia glossinidia brevipalpis: coaE (Q8D308)
- Wolbachia pipientis wMel: coaE (Q73IH9)
- Wolbachia sp. subsp. Brugia malayi (strain TRS): coaE (Q5GT26)
- Wolinella succinogenes (strain ATCC 29543 / DSM 1740 / CCUG 13145 / JCM 31913 / LMG 7466 / NCTC 11488 / FDC 602W) (Vibrio succinogenes): coaE (Q7M7Q5)
- Xanthomonas campestris pv. campestris (strain 8004): coaE (Q4UXU8)
- Xanthomonas campestris pv. campestris (strain ATCC 33913 / DSM 3586 / NCPPB 528 / LMG 568 / P 25): coaE (Q56764)
- Xanthomonas citri pv. citri (strain 306): coaE (Q8PHK7)
- Xanthomonas euvesicatoria pv. vesicatoria (strain 85-10) (Xanthomonas campestris pv. vesicatoria): coaE (Q3BQ76)
- Xanthomonas oryzae pv. oryzae (strain KACC10331 / KXO85): coaE (Q5H2I4)
- Xanthomonas oryzae pv. oryzae (strain MAFF 311018): coaE (Q2P5F7)
- Xylella fastidiosa (strain 9a5c): coaE (Q9PAI2)
- Xylella fastidiosa (strain Temecula1 / ATCC 700964): coaE (Q87AA7)
- Yersinia pestis: coaE (Q8ZBI0)
- Yersinia pseudotuberculosis serotype I (strain IP32953): coaE (Q66EJ1)
- Zymomonas mobilis subsp. mobilis (strain ATCC 31821 / ZM4 / CP4): coaE (Q5NRJ0)
